EC 1.14.11.47: [50S ribosomal protein L16]-arginine 3-hydroxylase

Reaction catalysed:
- L-arginyl-[ribosomal protein uL16] + 2-oxoglutarate + O2 = (3R)-3-hydroxy-L-arginyl-[ribosomal protein uL16] + succinate + CO2
Comments:
- The enzyme, characterized from the bacterium Escherichia coli, hydroxylates an arginine residue on the 50S ribosomal protein L16, and is involved in regulation of bacterial ribosome assembly.
Class: Oxidoreductases (EC 1.-.-.-) > Acting on paired donors, with incorporation or reduction of molecular oxygen. The oxygen incorporated need not be derived from O2 (EC 1.14.-.-) > With 2-oxoglutarate as one donor, and incorporation of one atom each of oxygen into both donors (EC 1.14.11.-)
Rhea reactions: L-arginyl-[ribosomal protein uL16] + 2-oxoglutarate + O2 = (3R)-3-hydroxy-L-arginyl-[ribosomal protein uL16] + succinate + CO2 (RHEA:41556)
Cofactors recorded on its proteins: Fe(2+) (1)

Swiss-Prot proteins (1 in 1 organisms):
- Escherichia coli (strain K12): roxA (P27431)
